Caption: Metabolic pathway of ginsenosides in red ginseng by intestinal microbiota. “⇨” denotes major pathways; “⇢” denotes additional pathways.
Paper: Bioactivity Enhancement of Herbal Supplements by Intestinal Microbiota Focusing on the Ginsenosides. Huai-You Wang, et al. Am J Chin Med. ;39(6):1103-1115. PMC3349338, F3
Pathway figure: Metabolic pathway of ginsenosides in red ginseng by intestinal microbiota
